inecalcitol
Homo sapiens, Comparative Toxicogenomics Database, MeSH C409043

Inecalcitol results in decreased expression of protein:
- CCNC, CCND1 (PMID 10825140)

Inecalcitol results in increased expression of protein:
- CDKN1A, CDKN1B (PMID 10825140)

Inecalcitol results in decreased phosphorylation of protein:
- RB1 (PMID 10825140)

Effects on cell and tissue processes:
- inecalcitol results in decreased cell cycle, in Breast, Cell Line, Tumor (PMID 10825140)
- inecalcitol results in decreased cell population proliferation, in Breast, Cell Line, Tumor (PMID 10825140)
- inecalcitol results in decreased cell population proliferation (PMID 10825140)
